pantetheine-phosphate adenylyltransferase
KEGG ortholog K00954
Symbol: coaD, kdtB
EC: 2.7.7.3

Reactions catalysed:
  ATP + Pantetheine 4'-phosphate <=> Diphosphate + Dephospho-CoA (R03035)

Pathways:
  Pantothenate and CoA biosynthesis (map00770)
  Metabolic pathways (map01100)
  Biosynthesis of cofactors (map01240)

Modules:
  Coenzyme A biosynthesis, pantothenate => CoA (M00120)

Functional classification:
  Enzymes > 2. Transferases > 2.7  Transferring phosphorus-containing groups > 2.7.7  Nucleotidyltransferases > 2.7.7.3  pantetheine-phosphate adenylyltransferase

Genes in model organisms:
  Escherichia coli K-12 MG1655: coaD
  Bacillus subtilis subsp. subtilis 168: coaD
  Mycobacterium tuberculosis H37Rv: kdtB
  Pseudomonas aeruginosa PAO1: coaD
  Synechocystis sp. PCC 6803: kdtB

Cross-references:
  COG: COG0669
  GO: 0004595

References:
  Geerlof A et al. Purification and characterization of phosphopantetheine adenylyltransferase from Escherichia coli. J Biol Chem 274:27105-11 (1999) doi:10.1074/jbc.274.38.27105
